Type: protein
Organism: Homo sapiens

Curated causal relations that act on it:
Cell-Cell_contact (stimulus) up-regulates [this protein] (indirect).
  Evidence (PMID 22683405; Homo sapiens): In response to growth inhibitory signal (e.g. cell–cell contact), MST1/2 in active form phosphorylates LATS1/2 that sequentially phosphorylates YAP at Ser-127.

WWC1 (Protein KIBRA) up-regulates the activity of [this protein] (indirect).
  Evidence (PMID 20159598; Homo sapiens, HEK-293 cell; Hippo pathway): These results shed light on the mechanism of Ex and Mer function and implicate Kibra as a potential tumor suppressor with relevance to neurofibromatosis.

okadaic acid (chemical) up-regulates [this protein] (indirect).
  Evidence (PMID 23493077; Homo sapiens): Okadaic acid has been frequently used to enhance the phosphorylation of mst1 and mst2 and to trigger the activation of the hippo pathway.

NF2 (Merlin) up-regulates the activity of [this protein] by binding.
  Evidence (PMID 27402866; Mus musculus, cardiomyocyte cell line; Hippo pathway): NF2 is activated by oxidative stress in cardiomyocytes and mouse myocardium and facilitates apoptosis. NF2 promotes I/R injury through activation of Mst1 and inhibition of Yap, thereby regulating Hippo signaling in the adult heart.

RASSF1 (Ras association domain-containing protein 1) up-regulates the activity of [this protein] by binding.
  Evidence (PMID 22195963; Homo sapiens): Mutant K-Ras promotes MST2 activation in two ways (i.e., by direct disruption of the inhibitory Raf-1-MST2 complex (Matallanas et al., 2008) and by forming an activating K-Ras-RASSF1A–MST2 complex, as reported here.

RASSF1 (Ras association domain-containing protein 1) up-regulates [this protein] by binding.
  Evidence (PMID 21808241; Homo sapiens; Mst1/2 are pro-apoptotic kinases that are activated by caspase cleavage): Mst1/2 is also activated by binding to Ras association domain family (RASSF) proteins, possibly owing to alteration of Mst1/2 subcellular localization.

SAV1 (Protein salvador homolog 1) up-regulates [this protein] by binding.
  Evidence (PMID 21084559; Homo sapiens; Sav1 interacts with Mst1/2 through the SARAH domains present in both Sav1 and Mst1/2.): Mst is activated by binding of salvador (sav1, sav in drosophila), which is, in turn, also phosphorylated by mst.

SAV1 (Protein salvador homolog 1) stabilizes [this protein] by binding.
  Evidence (PMID 16930133; Homo sapiens, T-REx 293 cell; Hippo pathway): Association of mammalian sterile twenty kinases, Mst1 and Mst2, with hSalvador via C-terminal coiled-coil domains, leads to its stabilization and phosphorylation.

ABL1 (Tyrosine-protein kinase ABL1) up-regulates [this protein] by phosphorylation at Tyr81 (MQQCDSPyVVKYYGS).
  Evidence (PMID 22590567; Homo sapiens, neuron): We demonstrate that c-abl kinase phosphorylates mst2 at an evolutionarily conserved site, y81, within the kinase domain. We further show that the phosphorylation of mst2 by c-abl leads to the disruption of the interaction with raf-1 proteins and the enhancement of homodimerization of mst2 proteins. It thereby enhances the mst2 activation and induces neuronal cell death.

GRK2 (G protein-coupled receptor kinase 2) up-regulates the activity of [this protein] by phosphorylation at Ser316 (LEEEEENsDEDELDS), Ser18 (LKKLSEDsLTKQPEE).
  Evidence (PMID 23904266; Homo sapiens): Taken together, these studies support a role for GRK2 phosphorylation of Mst2 residues Ser-18 and Ser-316 in EGF-promoted centrosome separation. Thus GRK2 appears to mediate EGF promoted cleavage and activation of Mst2.

PLK1 (Serine/threonine-protein kinase PLK1) up-regulates the activity of [this protein] by phosphorylation.
  Evidence (PMID 29250521; Homo sapiens): How this destabilizes the interaction of Nek2 with PP1 remains unclear, although one possibility is that Plk1 phosphorylation activates Mst2; this in turn would cause increased phosphorylation of Nek2, potentially decreasing its affinity for PP1. Meanwhile, phosphorylation of Mst2 by Plk1 prevents association of PP1 with Nek2 leading to increased phosphorylation of Nek2 substrates, such as C-Nap1.

[this protein] ([this protein]) up-regulates [this protein] by phosphorylation at Thr180 (DTMAKRNtVIGTPFW).
  Evidence (PMID 20231902; Homo sapiens, breast cancer cell): Consistent with previous studies, sts alone induces mst2 cleavage and autophosphorylation of thr180, an indicator of mst2 activation, as well as apoptosis.

TAOK (protein family: TAOK1, TAOK3, TAOK2) up-regulates [this protein] by phosphorylation.
  Evidence (PMID 23431053; Homo sapiens): In addition, the thousand-and-one (tao) amino acids kinase or taok13 has been shown to directly phosphorylate and activate hpo or mst1/2.

TAOK1 (Serine/threonine-protein kinase TAO1) up-regulates [this protein] by phosphorylation.
  Evidence (PMID 23431053; Homo sapiens): In addition, the thousand-and-one (tao) amino acids kinase or taok13 has been shown to directly phosphorylate and activate hpo or mst1/2.

TAOK2 (Serine/threonine-protein kinase TAO2) up-regulates [this protein] by phosphorylation.
  Evidence (PMID 23431053; Homo sapiens): In addition, the thousand-and-one (tao) amino acids kinase or taok13 has been shown to directly phosphorylate and activate hpo or mst1/2.

TAOK3 (Serine/threonine-protein kinase TAO3) up-regulates [this protein] by phosphorylation.
  Evidence (PMID 23431053; Homo sapiens): In addition, the thousand-and-one (tao) amino acids kinase or taok1 3 has been shown to directly phosphorylate and activate hpo or mst1/2

RAF1 (RAF proto-oncogene serine/threonine-protein kinase) down-regulates [this protein] by binding.
  Evidence (PMID 15618521; Homo sapiens): Raf-1 prevents dimerization and phosphorylation of the activation loop of mst2 independently of its protein kinase activity.Raf-1 counteracts apoptosis by suppressing the activation of mammalian sterile 20-like kinase (mst2)

RASSF6 (Ras association domain-containing protein 6) down-regulates [this protein] by binding.
  Evidence (PMID 22830020; Homo sapiens): When rassf 6 is bound to mst2, rassf 6 inhibits mst2 activity, thus, inhibiting its role in the hippo pathway.

PPP2CA (Serine/threonine-protein phosphatase 2A catalytic subunit alpha isoform) down-regulates [this protein] by dephosphorylation at Thr180 (DTMAKRNtVIGTPFW).
  Evidence (PMID 23431053; Homo sapiens): Rassf1a apparently protects mst1/2 against inactivation by pp2a, the phosphatases that dephosphorylate the stimulatory thr-183 and thr-180 of mst1 andmst2, respectively.

AKT (protein family: AKT1, AKT2, AKT3) down-regulates [this protein] by phosphorylation at Thr117 (IIRLRNKtLIEDEIA), Thr384 (GTMKRNAtSPQVQRP).
  Evidence (PMID 20231902; Homo sapiens, breast cancer cell): Akt phosphorylates mst2 at thr117 in vitro and in vivo, which leads to mst2 cleavage and kinase activity as well as nuclear translocation.
  Evidence (PMID 20086174; Homo sapiens): We determined that mst2 phosphorylation by akt limits mst2 activity in two ways: first, by blocking its binding to rassf1a and by promoting its association into the raf-1 inhibitory complex, and second, by preventing homodimerization of mst2, which is needed for its activation. we identified t117 and t384 as akt phosphorylation sites in mst2.

AKT1 (RAC-alpha serine/threonine-protein kinase) down-regulates [this protein] by phosphorylation at Thr117 (IIRLRNKtLIEDEIA), Thr384 (GTMKRNAtSPQVQRP).
  Evidence (PMID 20231902; Homo sapiens, breast cancer cell): Akt phosphorylates mst2 at thr117 in vitro and in vivo, which leads to mst2 cleavage and kinase activity as well as nuclear translocation.
  Evidence (PMID 20086174; Homo sapiens): We determined that mst2 phosphorylation by akt limits mst2 activity in two ways: first, by blocking its binding to rassf1a and by promoting its association into the raf-1 inhibitory complex, and second, by preventing homodimerization of mst2, which is needed for its activation. we identified t117 and t384 as akt phosphorylation sites in mst2.

AKT2 (RAC-beta serine/threonine-protein kinase) down-regulates [this protein] by phosphorylation at Thr117 (IIRLRNKtLIEDEIA).
  Evidence (PMID 20231902; Homo sapiens, breast cancer cell): Akt phosphorylates mst2 at thr117 in vitro and in vivo, which leads to mst2 cleavage and kinase activity as well as nuclear translocation.

AKT3 (RAC-gamma serine/threonine-protein kinase) down-regulates [this protein] by phosphorylation at Thr117 (IIRLRNKtLIEDEIA).
  Evidence (PMID 20231902; Homo sapiens, breast cancer cell): Akt phosphorylates mst2 at thr117 in vitro and in vivo, which leads to mst2 cleavage and kinase activity as well as nuclear translocation.

PLK1 (Serine/threonine-protein kinase PLK1) down-regulates the activity of [this protein] by phosphorylation at Ser15 (KSKLKKLsEDSLTKQ).
  Evidence (PMID 37739411; Homo sapiens, HEK-293T cell): We conclude that TRIM69A promotes multi-site phosphorylation of MST2.We demonstrate that TRIM69 stimulates formation of an MST2-PLK1 complex and promotes phosphorylation of MST2 at S15, a known PLK1 site. PLK1-mediated MST2 phosphorylation at S15 is necessary for subsequent phosphorylation of NEK2A to dissociate c-NAP1 from daughter centrioles (7). Thus, we provide a new molecular mechanism by which TRIM69 promotes MST2- and PLK1-mediated centrosome disjunction.

Regulated entity: STK3
Identifier: Q13188
Protein name: Serine/threonine-protein kinase 3